MNXR144694: isoheptadecanoyl-UDP-glucosyltransferase (triglucosyl)

Reaction: UDP (MNXM1102128) + Triglucosyl-1,2 diisoheptadecanoylglycerol (MNXM9174) = UDP-alpha-D-glucose (MNXM1364019) + Diglucosyl-1,2 diisoheptadecanoylglycerol (MNXM6242)
Not balanced or not checked.
Compounds:
- UDP (MNXM1102128; chebi:58223), C9H11N2O12P2, charge -3, SMILES O=C1C=CN([C@@H]2O[C@H](COP(=O)([O-])OP(=O)([O-])[O-])[C@@H](O)[C@H]2O)C(=O)N1
- Triglucosyl-1,2 diisoheptadecanoylglycerol (MNXM9174; seedM:cpd15710)
- UDP-alpha-D-glucose (MNXM1364019; chebi:58885), C15H22N2O17P2, charge -2, SMILES O=C1C=CN([C@@H]2O[C@H](COP(=O)([O-])OP(=O)([O-])O[C@H]3O[C@H](CO)[C@@H](O)[C@H](O)[C@H]3O)[C@@H](O)[C@H]2O)C(=O)N1
- Diglucosyl-1,2 diisoheptadecanoylglycerol (MNXM6242; seedM:cpd15731)

The same reaction in each source database:
- ModelSEED rxn10247 (isoheptadecanoyl-UDP-glucosyltransferase (triglucosyl)): UDP-glucose + Diglucosyl-1,2 diisoheptadecanoylglycerol = UDP + Triglucosyl-1,2 diisoheptadecanoylglycerol
